# 2'-deoxyguanosine 5'-monophosphate phosphohydrolase
KEGG reaction R01968

Equation:
dGMP + H2O <=> Deoxyguanosine + Orthophosphate

Compounds:
- H2O (C00001, H2O)
- Orthophosphate (C00009, H3PO4)
- Deoxyguanosine (C00330, C10H13N5O4)
- dGMP (C00362, C10H14N5O7P)

Substrate-product pairs:
- Deoxyguanosine / dGMP (RC00017)

Pathways:
- Purine metabolism (map00230)
- Metabolic pathways (map01100)
- Nucleotide metabolism (map01232)

Enzymes:
- 5'-nucleotidase (EC 3.1.3.5)
- 5'-deoxynucleotidase (EC 3.1.3.89)

Orthologs:
- 5'-nucleotidase (K01081): human NT5C1B-RDH14, NT5C3B, NT5C2, NT5DC4, NT5C, NT5E, NT5C3A, NT5M, NT5C1A, NT5C1B
- 5'-nucleotidase (nagD, K02566): E. coli umpH
- 5'/3'-nucleotidase (surE, K03787): Arabidopsis AT1G72880, AT4G14930; E. coli umpG
- 5'-nucleotidase (yfdR, K06952): E. coli yfdR
- 5'-deoxynucleotidase (YGK1, HDDC2, K07023): human HDDC2; budding yeast YBR242W, YGK1; Arabidopsis AT1G26160, AT2G23820
- 2',3'-cyclic-nucleotide 2'-phosphodiesterase / 3'-nucleotidase / 5'-nucleotidase (yfkN, K08693)
- 5'-deoxynucleotidase (yfbR, K08722): E. coli yfbR
- 5'-nucleotidase / UDP-sugar diphosphatase (ushA, K11751): E. coli ushA
- 5'-nucleotidase (NT5E, CD73, K19970): human NT5E

Cross-references:
- RHEA: 29382
